One subsystem of OptFlux repository model iLB1027, a genome-scale metabolic model of an organism that the file does not name: 2 reactions.
The model file names no subsystems; reactions are grouped by the subsystem or pathway that their identifiers have in BiGG, VMH, KEGG or MetaCyc, so a group may be only a fragment of its pathway.

1. Non-growth associated ATP maintenance, EC 3.6.1.15, 3.6.1.3, 3.6.1.5
   ATP + H2O => ADP + H+ + Phosphate  (cytoplasm)

2. Non-growth associated ATP maintenance, EC 3.6.1.15, 3.6.1.3, 3.6.1.5
   ATP + H2O => Phosphate + ADP + H+  (mitochondrion)

Subsystem: Biomass and maintenance functions